Pathway figure: Antioxidant and Signal-Modulating Effects of Brown Seaweed-Derived Compounds against Oxidative Stress-Associated Pathology
Paper: Antioxidant and Signal-Modulating Effects of Brown Seaweed-Derived Compounds against Oxidative Stress-Associated Pathology. Rahima Begum, et al. Oxid Med Cell Longev. 2021;2021:9974890. PMC8289617, F1

Caption: Redox homeostasis with cell signaling pathway under lower and higher levels of ROS.
